A KEGG ortholog group

## Reactions catalysed
* 2-Dehydro-L-idonate + NADP+ <=> 2,5-Didehydro-D-gluconate + NADPH + H+ (R08878)

## Functional classification
* KEGG Orthology (KO) > Not Included in Pathway or Brite > Unclassified: metabolism > Enzymes with EC numbers
* Enzymes > 1. Oxidoreductases > 1.1  Acting on the CH-OH group of donors > 1.1.1  With NAD+ or NADP+ as acceptor > 1.1.1.346  2,5-didehydrogluconate reductase (2-dehydro-L-gulonate-forming)

The ortholog described above: 2,5-diketo-D-gluconate reductase A
KEGG ortholog K06221
Symbol: dkgA
EC: 1.1.1.346

## Genes in model organisms
* Escherichia coli K-12 MG1655: dkgA
* Mycobacterium tuberculosis H37Rv: Rv2971

## Cross-references
* COG: COG0656

## References
* Miller JV et al. Purification and characterization of 2,5-diketo-D-gluconate reductase from Corynebacterium sp. J Biol Chem 262:9016-20 (1987) PMID:3597405
* Yum DY et al. Identification of the yqhE and yafB genes encoding two 2, 5-diketo-D-gluconate reductases in Escherichia coli. Appl Environ Microbiol 65:3341-6 (1999) doi:10.1128/AEM.65.8.3341-3346.1999
